# CcpA regulon

Organism: Leuconostoc mesenteroides subsp. mesenteroides ATCC 8293
Source: RegPrecise 3
Regulator type: Transcription factor
Size: 77 genes in 32 operons
Method: comparative genomics reconstruction; positions are relative to the first gene's start codon

Regulated operons:
- xynT. Site: TAGTAAGCGCTTACAT at -52 (score 5.1). Genes: xynT (LEUM_1245): Na+/xyloside symporter.
- coaA. Site: TTGTATACTGTTTCAT at -107 (score 4.1). Genes: coaA (LEUM_1881): Pantothenate kinase (EC 2.7.1.33).
- spxB. Site: ATGAAAGCGCTTACAA at -45 (score 5.4). Genes: spxB (LEUM_0977): Pyruvate oxidase (EC 1.2.3.3).
- rbsR-rbsK-rpiA. Site: ATGGAAGCGTTTTCAA at -76 (score 5.1). Genes: rbsR (LEUM_0795): Ribose operon transcriptional regulator, LacI family; rbsK (LEUM_0794): Ribokinase (EC 2.7.1.15); rpiA (LEUM_0793): Ribose 5-phosphate isomerase A (EC 5.3.1.6).
- lacS. Site: ATGAAAGCGCTTACTA at -53 (score 5.1). Genes: lacS (LEUM_0880): Lactose and galactose permease.
- nplT-malT2. Sites: AAGTAAACGTTTACTG at -92 (score 4.3); TTGTAAACGTTTACGC at -60 (score 4.2). Genes: nplT (LEUM_0828): Neopullulanase (EC 3.2.1.135); malT2 (LEUM_0827): Predicted maltose/maltodextrin permease.
- manL-manM-manN-manO. Sites: ATGTAAACGGTAACAA at -100 (score 4.7); TTGAAAGCGTTTACAA at -75 (score 5.4). Genes: manL (LEUM_1768): Mannose-specific PTS system, IIAB component (EC 2.7.1.69); manM (LEUM_1767): Mannose-specific PTS system, IIC component (EC 2.7.1.69); manN (LEUM_1766): Mannose-specific PTS system, IID component (EC 2.7.1.69); manO (LEUM_1765): Predicted regulator of the mannose operon, ManO.
- pgi. Site: TTGTAACCGATTTCAT at -37 (score 5). Genes: pgi (LEUM_0355): Glucose-6-phosphate isomerase (EC 5.3.1.9).
- malT2-nplT. Site: ATGTAAGCGGTTACTT at -72 (score 4.8). Genes: malT2 (LEUM_0898): Predicted maltose/maltodextrin permease; nplT (LEUM_0899): Neopullulanase (EC 3.2.1.135).
- adhA. Site: AAGAAAGAGGTTAAAA at -16 (score 3.8). Genes: adhA (LEUM_1919): Alcohol dehydrogenase, Zn-dependent (EC 1.1.1.1).
- ndk. Site: TTGTGAACGTTTTCAT at -62 (score 4.5). Genes: ndk (LEUM_1571): Nucleoside diphosphate kinase (EC 2.7.4.6).
- araA-araE-araB-araD. Site: TTGTAAGCGTTTCCAA at -104 (score 5). Genes: araA (LEUM_0852): L-arabinose isomerase (EC 5.3.1.4); araE (LEUM_0853): Arabinose-proton symporter; araB (LEUM_0854): Ribulokinase (EC 2.7.1.16); araD (LEUM_0855): L-ribulose-5-phosphate 4-epimerase (EC 5.1.3.4).
- LEUM_2039-sufC-sufD-sufS-sufA-sufB. Site: GAGAAAACGCTTAAAA at 29 (score 4.4). Genes: LEUM_2039: Predicted transcriptional regulator of FeS culster biosynthesis, XRE family; sufC (LEUM_2038): Iron-sulfur cluster assembly ATPase protein; sufD (LEUM_2037): Iron-sulfur cluster assembly protein; sufS (LEUM_2036): Cysteine desulfurase (EC 2.8.1.7), SufS subfamily; sufA (LEUM_2035): Fe-S cluster formation protein, NifU-like; sufB (LEUM_2034): Fe-S cluster assembly ABC-type transport system, permease component.
- galM. Site: ATGATAGCGCTTCCAA at -147 (score 4.6). Genes: galM (LEUM_1311): Aldose 1-epimerase (EC 5.1.3.3); Galactose mutarotase and related enzymes.
- fmpA-fmpB-fmpC-fmpD-fmpE. Site: ATGCAAGCGCTTACAT at -85 (score 5). Genes: fmpA (LEUM_1273): Predicted mannose specific PTS system, IIA component; fmpB (LEUM_1272): Predicted mannose specific PTS system, IIB component; fmpC (LEUM_1271): Predicted mannose specific PTS system, IIC component; fmpD (LEUM_1270): Predicted mannose specific PTS system,; fmpE (LEUM_1269): Predicted mannose specific PTS system, putative EII component.
- pyk. Site: GTGAAACCGTTATCAT at -169 (score 4.6). Genes: pyk (LEUM_0775): Pyruvate kinase (EC 2.7.1.40).
- lacZ-lacS. Site: CTGTAAGCGCTTCCAT at -80 (score 4.5). Genes: lacZ (LEUM_1064): Beta-galactosidase (EC 3.2.1.23); lacS (LEUM_1065): Lactose and galactose permease, GPH translocator family.
- pepQ. Sites: TTGCAAACGCTTACAA at -124 (score 4.9); TTATAAGTGTTTTCAT at -102 (score 4.2). Genes: pepQ (LEUM_0543): Xaa-Pro dipeptidase (EC 3.4.13.9).
- ptsH-ptsI. Sites: ATGTAAACGTTTTCAT at -157 (score 5.3); TTGTAAGCGCTTTGAT at -63 (score 4.7). Genes: ptsH (LEUM_1780): Phosphotransferase system, HPr-related protein; ptsI (LEUM_1779): Phosphoenolpyruvate-protein kinase, PTS system component (EC 2.7.3.9).
- LVIS_0438-LVIS_0439-LVIS_0440-LVIS_0441. Site: TTGGAAGCGTTTACAA at -76 (score 5.1). Genes: LVIS_0438 (LEUM_0499): Hypothetical protein; LVIS_0439 (LEUM_0500): Sugar phosphate isomerase/epimerase; LVIS_0440 (LEUM_0501): H+/gluconate symporter related permease; LVIS_0441 (LEUM_0502): 2-dehydro-3-deoxygluconokinase.
- LEUM_1316-yghZ. Site: AGGTAAGCGTTTACAT at -77 (score 4.8). Genes: LEUM_1316: Beta-galactosidase (EC 3.2.1.23); yghZ (LEUM_1315): Predicted oxidoreductase, aryl-alcohol dehydrogenase related.
- lplA1-pdhA-pdhB-pdhC-pdhD. Site: GTGTAAGCGGTTACAA at -31 (score 4.9). Genes: lplA1 (LEUM_0736): Lipoate-protein ligase A; pdhA (LEUM_0737): Dihydrolipoamide dehydrogenase complex (EC 1.8.1.4), E1 component alpha-subunit; pdhB (LEUM_0738): Dihydrolipoamide dehydrogenase complex (EC 1.8.1.4), E1 component beta-subunit; pdhC (LEUM_0739): Dihydrolipoamide dehydrogenase complex (EC 1.8.1.4), E2 component; pdhD (LEUM_0740): Dihydrolipoamide dehydrogenase complex (EC 1.8.1.4), E3 component.
- treP-treP-treA. Site: TTGTAACCGTTTACAT at -86 (score 5.1). Genes: treP (LEUM_0507): Trehalose-specific PTS system, EIIABC component (EC 2.7.1.69); treP (LEUM_0508): Trehalose-specific PTS system, EIIABC component (EC 2.7.1.69); treA (LEUM_0509): Trehalose-6-phosphate hydrolase (EC 3.2.1.93).
- ccpA. Sites: ATGAAAACACTTATAA at -114 (score 4.4); TTGTAAGCGTTTGCAA at -92 (score 4.9). Genes: ccpA (LEUM_0544): Carbon catabolism global transcriptional regulator CcpA, LacI family.
- malT-mapA-galM-pgmB. Site: ATATAAACGGTTACAT at -140 (score 4.6). Genes: malT (LEUM_0994): Predicted maltose/maltodextrin permease; mapA (LEUM_0995): Maltose phosphorylase (EC 2.4.1.8) / Trehalose phosphorylase (EC 2.4.1.64); galM (LEUM_0996): Aldose 1-epimerase; pgmB (LEUM_0997): Beta-phosphoglucomutase (EC 5.4.2.6).
- malT-mapA-pgmB. Site: ATGTAAACGGTTACAA at -41 (score 5). Genes: malT (LEUM_0893): Predicted maltose/maltodextrin permease; mapA (LEUM_0894): Maltose phosphorylase (EC 2.4.1.8) / Trehalose phosphorylase (EC 2.4.1.64); pgmB (LEUM_0895): Beta-phosphoglucomutase (EC 5.4.2.6).
- ulaG-ulaC-ulaA-ulaB-ulaD. Sites: ATGTAAGCGCATACAT at -53 (score 4.9); TAGAAAGGGTTTAAAT at -19 (score 4.1). Genes: ulaG (LEUM_1998): Probable L-ascorbate-6-phosphate lactonase UlaG (EC 3.1.1.-) (L-ascorbate utilization protein G); ulaC (LEUM_1997): Ascorbate-specific PTS system, EIIA component (EC 2.7.1.-); ulaA (LEUM_1996): Ascorbate-specific PTS system, EIIC component; ulaB (LEUM_1995): Ascorbate-specific PTS system, EIIB component (EC 2.7.1.69); ulaD (LEUM_1994): 3-keto-L-gulonate 6-phosphate decarboxylase (EC 4.1.1.85).
- xylA-xylB. Site: ATGAAAGCGTATACAA at -83 (score 5). Genes: xylA (LEUM_0130): Xylose isomerase (EC 5.3.1.5); xylB (LEUM_0131): Xylulose kinase (EC 2.7.1.17).
- melA-galK-galT. Site: AAGTAACCGTTTACAT at -77 (score 4.7). Genes: melA (LEUM_0882): Alpha-galactosidase (EC 3.2.1.22); galK (LEUM_0883): Galactokinase (EC 2.7.1.6); galT (LEUM_0884): Galactose-1-phosphate uridylyltransferase (EC 2.7.7.10).
- lacS-galK. Site: TTGTAAACGCTTACAT at -66 (score 5.3). Genes: lacS (LEUM_1314): Lactose and galactose permease, GPH translocator family; galK (LEUM_1313): Galactokinase (EC 2.7.1.6).
- glpF2. Site: TTTCAAGCGCTTCAAT at -292 (score 3.9). Genes: glpF2 (LEUM_1392): Glycerol uptake facilitator protein.
- scrT-scrP. Sites: ATGATAATGTTTTCAT at -137 (score 4.1); GTGGAACCGGTTACAA at -54 (score 4.4). Genes: scrT (LEUM_0383): Predicted sucrose permease; scrP (LEUM_0384): Sucrose phosphorylase (EC 2.4.1.7).

Biological process: Carbon catabolism
Effector: HPr, phosphocarrier protein; Fructose-1,6-bisphosphate
Regulator family: LacI
Regulator locus tag: LEUM_0544
Regulog: CcpA - Lactobacillaceae
